Automatic matches of the figure's words to Homo sapiens gene names (unchecked): DBT, PER2, CLOCK, CRY2, CRY1

Caption: The molecular clock in flies and mammals is composed of transcriptional and translational feedback networks. In flies, CLOCK (CLK) and CYCLE (CYC) heterodimerize and activate transcription of the period (per) and timeless (tim) genes by binding to E-box elements in their promoters. The protein products PER and TIM heterodimerize and enter the nucleus following phosphorylation (P) by proteins such as doubletime (DBT) or casein kinase II (CKII), and repress the transcriptional activity of CLK-CYC. In mammals, the circadian clock comprises a similar feedback network, including CLOCK and the CYC homologue brain and muscle ARNT-like (BMAL), which activate the transcription of per and cryptochrome (cry) genes via E-box elements. PERs and CRYs heterodimerize in the cytoplasm following phosphorylation by proteins such as casein kinase Iε (CKIε), and enter the nucleus where they inhibit CLOCK-BMAL transcriptional activation. Mitogen-activated protein kinase (MAPK) phosphorylates BMAL, repressing BMAL-CLOCK activity. Putative mechanisms linking melatonin (MEL) rhythms and the circadian clock include repression of adenylate cyclase (AC) and protein kinase A (PKA), a pathway known to influence cAMP-responsive element (CRE)-binding protein (CREB) activation. A second mechanism is thought to activate the MAPK-CREB cascade, through Ca2+ influx, leading to transcriptional activity through CRE elements in the per promoters. An analogous putative pathway is shown for Drosophila melanogaster, in which MAPK phosphorylation represses CLK-CYC or activates CREB, leading to per transcrption.
Paper: Circadian rhythms and memory formation. Jason R. Gerstner, et al. Nat Rev Neurosci. 2010 Aug;11(8):577-588. PMC6544049, F1
Pathway figure: Circadian rhythms and memory formation
